# cGMP-inhibited 3',5'-cyclic phosphodiesterase A (gene PDE3A, UniProt Q14432, HMDBP00600, locus 12p12); also called CGI-PDE A, Cyclic GMP-inhibited phosphodiesterase A

Organism: Homo sapiens
EC: 3.1.4.17
Location: Membrane; Multi-pass membrane protein (Potential)
General function: Involved in catalytic activity
Specific function: Cyclic nucleotide phosphodiesterase with a dual-specificity for the second messengers cAMP and cGMP, which are key regulators of many important physiological processes (By similarity).
Domains: PDEase_I (PF00233)

## Reactions
Nucleoside 3',5'-cyclic phosphate + Water = nucleoside 5'-phosphate (experimental data)
Cyclic AMP + Water = Adenosine monophosphate (experimental data; R00191)
Cyclic GMP + Water = Guanosine monophosphate (experimental data; R01234)

## Associated metabolites
Cyclic AMP; Adenosine monophosphate; Cyclic GMP; Guanosine monophosphate; Water; Theophylline (PMID 12887610, 15237094, 16651698); Milrinone (PMID 10511123, 10859452, 12135876, 12181427, 12652111, 11752352); Anagrelide (PMID 17139284, 17016423, 2846839, 11752352); Levosimendan (PMID 16116344); Cilostazol (PMID 11752352, 16472148, 12180353, 19218671, 18282775); Amrinone (PMID 11752352, 12076859, 19901885, 18468627); Enoximone (PMID 17714066, 16987374); Ibudilast (PMID 21036126); Tofisopam (PMID 20967473)

## Pathways
Insulin signaling pathway (map04910); Morphine addiction (map05032); Progesterone-mediated oocyte maturation (map04914); Purine metabolism (map00230)

## Gene Ontology
Biological process: response to drug; lipid metabolic process; cAMP-mediated signaling; response to cAMP; cellular response to transforming growth factor beta stimulus; negative regulation of apoptotic process; blood coagulation; oocyte maturation; cAMP catabolic process; cellular response to cGMP; cGMP-mediated signaling; negative regulation of vascular permeability; positive regulation of vascular permeability; positive regulation of oocyte development; regulation of meiosis
Cellular component: integral to membrane; cytosol
Function: hydrolase activity, acting on ester bonds; catalytic activity; hydrolase activity; phosphoric ester hydrolase activity; phosphoric diester hydrolase activity; cyclic-nucleotide phosphodiesterase activity; 3',5'-cyclic-nucleotide phosphodiesterase activity
Molecular function: metal ion binding; cAMP binding; 3',5'-cyclic-AMP phosphodiesterase activity; cGMP-inhibited cyclic-nucleotide phosphodiesterase activity
Process: biological regulation; regulation of biological process; regulation of cellular process; signal transduction

## References
PMID 15489334, PMID 18669648, PMID 18088087, PMID 16964243, PMID 18220336, PMID 1315035, PMID 8695850, PMID 10421499, PMID 8155697